# SLC25A14
Organism: Homo sapiens
Identifier: O95258
Protein name: Brain mitochondrial carrier protein 1

Regulation collected from pathway and interaction resources:
E2F4 (Transcription factor E2F4) induces transcription of SLC25A14 [DoRothEA-A, HTRIdb, PAZAR, RegNetwork, TRED, DoRothEA confidence A; PMID 17531812]

Intercellular roles and location: intracellular, receptor, transmembrane